Lipoprotein biosynthesis (signal peptide cleavage) in Treponema pallidum (strain DSM 117211 / Nichols)

Class: Protein modification

Member: Lipoprotein signal peptidase, gene lspA (TP_0978), UniProt O83943, EC 3.4.23.36
  Release of signal peptides from bacterial membrane prolipoproteins. Hydrolyzes -Xaa-Yaa-Zaa-|-(S,diacylglyceryl)Cys-, in which Xaa is hydrophobic (preferably Leu), and Yaa (Ala or Ser) and Zaa (Gly or Ala) have small, neutral side chains.
  Location: Cell inner membrane; Multi-pass membrane protein
  Function: This protein specifically catalyzes the removal of signal peptides from prolipoproteins.
  Evidence for the pathway: by sequence model
